RHEA:40783: docosanoyl-CoA + H2O = docosanoate + CoA + H(+)

Left side:
- docosanoyl-CoA [docosanoyl-CoA(4−)]: CHEBI:65059; formula C43H74N7O17P3S, charge -4; SMILES CCCCCCCCCCCCCCCCCCCCCC(=O)SCCNC(=O)CCNC(=O)[C@H](O)C(C)(C)COP(=O)([O-])OP(=O)([O-])OC[C@H]1O[C@@H](n2cnc3c(N)ncnc32)[C@H](O)[C@@H]1OP(=O)([O-])[O-]
- H2O [water]: CHEBI:15377; formula H2O, charge 0; SMILES O
Right side:
- docosanoate [behenate]: CHEBI:23858; formula C22H43O2, charge -1; SMILES CCCCCCCCCCCCCCCCCCCCCC(=O)[O-]
- CoA [coenzyme A(4−)]: CHEBI:57287; formula C21H32N7O16P3S, charge -4; SMILES CC(C)(COP(=O)([O-])OP(=O)([O-])OC[C@H]1O[C@@H](n2cnc3c(N)ncnc32)[C@H](O)[C@@H]1OP(=O)([O-])[O-])[C@@H](O)C(=O)NCCC(=O)NCCS
- H(+) [hydron]: CHEBI:15378; formula H, charge 1; SMILES [H+]
Reaction SMILES (left to right): CCCCCCCCCCCCCCCCCCCCCC(=O)SCCNC(=O)CCNC(=O)[C@H](O)C(C)(C)COP(=O)([O-])OP(=O)([O-])OC[C@H]1O[C@@H](N2C=NC3=C2N=CN=C3N)[C@H](O)[C@@H]1OP(=O)([O-])[O-].[H]O[H]>>CCCCCCCCCCCCCCCCCCCCCC(=O)[O-].CC(C)(COP(=O)([O-])OP(=O)([O-])OC[C@H]1O[C@@H](N2C=NC3=C2N=CN=C3N)[C@H](O)[C@@H]1OP(=O)([O-])[O-])[C@@H](O)C(=O)NCCC(=O)NCCS.[H+]
Status: approved, chemically balanced.
Gene Ontology function: GO:0052816 long-chain fatty acyl-CoA hydrolase activity
Cross-references: KEGG R08184
Specific form of: a long-chain fatty acyl-CoA + H2O = a long-chain fatty acid + CoA + H(+) (RHEA:67680)

Enzymes curated in Swiss-Prot (10 proteins, 3 organisms):
- Homo sapiens (Human): ABCD3, ATP-binding cassette sub-family D member 3 (P28288; physiological direction right-to-left; curator inference; PMID:39223112); ABCD1, ATP-binding cassette sub-family D member 1 (P33897; physiological direction left-to-right; experimental; PMID:33500543); BAAT, Bile acid-CoA:amino acid N-acyltransferase (Q14032; physiological direction left-to-right; experimental; PMID:12810727)
- Mus musculus (Mouse): Abcd1, ATP-binding cassette sub-family D member 1 (P48410; physiological direction left-to-right; by similarity); Abcd3, ATP-binding cassette sub-family D member 3 (P55096; physiological direction right-to-left; by similarity); Baat, Bile acid-CoA:amino acid N-acyltransferase (Q91X34; physiological direction left-to-right; by similarity); Acot3, Acyl-coenzyme A thioesterase 3 (Q9QYR7; physiological direction left-to-right; experimental; PMID:15007068)
- Rattus norvegicus (Rat): Abcd1, ATP-binding cassette sub-family D member 1 (D3ZHR2; physiological direction left-to-right; by similarity); Abcd3, ATP-binding cassette sub-family D member 3 (P16970; physiological direction right-to-left; by similarity); Baat, Bile acid-CoA:amino acid N-acyltransferase (Q63276; physiological direction left-to-right; by similarity)

Literature: PMID:15007068, PMID:12810727
